D-apionate degradation III (RLP transcarboxylase/hydrolase) (MetaCyc pathway; reactions matched in BKMS-react)

- D-apionate oxidoisomerase (EC 1.1.1.421): D-Apionate + NAD+ <=> 3-Oxoisoapionate + NADH + H+
   note: natural substrates
   ids: MetaCyc RXN-20933
- 3-oxoisoapionate kinase (EC 2.7.1.231): ATP + 3-Oxoisoapionate <=> ADP + 3-Oxoisoapionate 4-phosphate
   note: natural substrates
   ids: MetaCyc RXN-20934; BRENDA BR53080
- 3-oxoisoapionate-4-phosphate transcarboxylase/hydrolase (EC 3.7.1.28): 3-Oxoisoapionate 4-phosphate + H2O <=> Glycolate + 3-Phospho-D-glycerate
   note: natural substrates
   ids: MetaCyc RXN-20936; BRENDA BR53300
Gene names in square brackets are Swiss-Prot proteins with that EC number.